POLE3 (DNA polymerase epsilon 3, accessory subunit)
Homo sapiens, CollecTRI2

Regulator class: candidate transcription cofactor
Content: signed links from curated resources and from text mining of abstracts (ExTRI2); counts in brackets are statements of an increase or a decrease

Activated targets (10):
- BECN1 (beclin 1): ExTRI2; PMID 35946936
- CASP3 (caspase 3): ExTRI2; PMID 16867262
- CD93 (CD93 molecule): ExTRI2; PMID 27799525
- CDKN1A (cyclin dependent kinase inhibitor 1A): ExTRI2; PMID 26368931
- RAG1 (recombination activating 1): ExTRI2 (3 up, 0 down); PMID 27799525
- RAG2 (recombination activating 2): ExTRI2; PMID 27799525
- TP53 (tumor protein p53): ExTRI2 (3 up, 0 down); PMID 35946936, 26368931
- ULK1 (unc-51 like autophagy activating kinase 1): ExTRI2; PMID 35946936
- VPREB1 (V-set pre-B cell surrogate light chain 1): ExTRI2; PMID 27799525
- VPREB3 (V-set pre-B cell surrogate light chain 3): ExTRI2; PMID 27799525

Repressed targets (4):
- AKT1 (AKT serine/threonine kinase 1): ExTRI2; PMID 35946936
- CD28 (CD28 molecule): ExTRI2 (0 up, 2 down); PMID 18570590
- PTEN (phosphatase and tensin homolog): ExTRI2 (2 up, 1 down); PMID 26368931, 21423810
- RHEB (Ras homolog, mTORC1 binding): ExTRI2; PMID 35946936
